# Bleomycin B
KEGG compound C15775

[Properties]
  Formula: C50H72N17O21S2R

[Classification]
  Lipids > PK  Polyketides > PK14 Non-ribosomal peptide/polyketide hybrids

[Comment]
  Component of Bleomycin
  Bleomycin B1' (Bleomycinamide) (R = H)
  Bleomycin B2 (R = (CH2)4NHC(NH)NH2)
  Bleomycin B4 (R = (CH2)4N(C(NH)NH2)(CH2)4NHC(NH)NH2)
  Bleomycin B6 (R = (CH2)4NHC(NH)NH(CH2)4NHC(NH)NH(CH2)4NHC(NH)NH2)

[Cross-references]
  PubChem: 47205101
  ChEBI: 80093
  J-GLOBAL: J2.796.322F
